Drug: Beperminogene perplasmid (JAN/INN)
KEGG drug D09839

## Properties
* Type: Gene therapy product

## Efficacy
* Antiparkinsonian, Angiogenesis inducing agent

## Classification
* Anatomical Therapeutic Chemical (ATC) classification > C CARDIOVASCULAR SYSTEM > C05 VASOPROTECTIVES > C05X OTHER VASOPROTECTIVES > C05XX Other vasoprotectives > C05XX01 Beperminogene perplasmid
* New drug approvals in Japan [br08318.html] > Cellular and gene therapy products
* New drug approvals in the USA, Europe and Japan [br08328.html] > Approval dates by FDA, EMA and PMDA

## Comment
* Naked plasmid encoding human HGF gene Treatment of ischemic disease
* ATC code: C05XX01

## Cross-references
* CAS: 627861-07-8
* PubChem: 124490578
